microRNA: mmu-miR-30a-3p
Species: Mus musculus
Database: miRTarBase
Content: experimentally tested microRNA to target interactions; genes are those of the organism named

Repressed targets with strong evidence (1):
- Tnrc6a (trinucleotide repeat containing 6a): Luciferase reporter assay; PMID 25689854
